Compound: S-Formylmycothiol
KEGG compound C06718

Properties
  Formula: C18H30N2O13S
  Exact mass: 514.1469
  Mol weight: 514.50

Reactions
  Formaldehyde + Mycothiol + NAD+ <=> S-Formylmycothiol + NADH + H+ (R05307, EC 1.2.1.-)
  S-(Hydroxymethyl)mycothiol + NAD+ <=> S-Formylmycothiol + NADH + H+ (R09129, EC 1.1.1.306)

Cross-references
  PubChem: 8941
  ChEBI: 15735
  J-GLOBAL: J2.763.665I
